phox2bb (ZFIN:ZDB-GENE-050407-3)
Organism: Danio rerio
Type: Gene Ontology causal activity model

Annotated activities:
- phox2bb acts causally upstream of or within sympathetic ganglion development [genetic interaction: PMID 23754957]
- phox2bb acts causally upstream of or within enteric nervous system development [mutant phenotype: PMID 15817223]